Compound: Chlorthiamid
KEGG compound C11041
Also called: 2,6-Dichlorothiobenzamide

Properties:
- Formula: C7H5Cl2NS
- Exact mass: 204.9520
- Mol weight: 206.09

Classification:
- Pesticides > Obsolete pesticides > Herbicides > Amide herbicides

Cross-references:
- CAS: 1918-13-4
- PubChem: 13224
- NIKKAJI: J3.687K
